The Retinol-binding protein (RBP) Family (TC 8.A.180)
=====================================================

Transporter Classification Database family. Class 8: Accessory Factors Involved in Transport; subclass 8.A: Auxiliary transport proteins. Superfamily: Protease Inhibitor-like (PI-l) Superfamily. 4 transport systems.

8.A.180.1.1  Retinal binding protein-4, RBP4 of 201 aas and one possible N-terminal TMS. See family description for details (Xiong et al. 2021).
  Example: RBP4 of Homo sapiens
  Substrates: all-trans-retinol
  Protein: RBP4 (P02753) - Retinol-binding protein 4 - Homo sapiens (Human) - Secreted

8.A.180.1.2  Apolipoprotein D of 184 aas and possibly 2 TMSs, one at the N-terminus and one near the C-terminus.
  Example: Apolipoprotein D of Nephila pilipes (giant wood spider)
  Protein: GFS50581.1 - apolipoprotein D - Nephila pilipes

8.A.180.1.3  Lipocalin family protein of 153 aas with one N-terminal TMS.
  Example: Lipocalin-like protein of Chryseobacterium sp. POL2
  Protein: WP_165133333.1 - lipocalin family protein - Chryseobacterium sp. POL2 - 1 TMS

8.A.180.1.4  
  Substrates: iron atom
  Protein: LCN2 (P80188) - Neutrophil gelatinase-associated lipocalin - Homo sapiens (Human)